Pathway figure: General scheme of insulin signaling
Paper: The UPS in diabetes and obesity. Simon S Wing. BMC Biochem. 2008;9(Suppl 1):S6-S6. PMC2582800, F1
Possible Mus musculus genes, matched automatically to the figure's text: Cbl, Grb2, ras

Caption: General scheme of insulin signaling. Insulin binding to its receptor activates the receptor tyrosine kinase activity. This leads to autophosphorylation of the receptor and recruitment and phosphorylation of insulin receptor substrate (IRS) proteins. Subsequently, other signaling molecules such as PI3-kinase (PI3K) and GRB2 are recruited, which leads to the activation of the Akt signaling pathway (which mediates many metabolic effects) and the MAP kinase pathway (which mediates cell proliferation), respectively. Insulin binding also leads to receptor internalization into endosomes. From endosomes, receptors can recycle back to the plasma membrane or traffic via multivesicular bodies to the lysosome for degradation. Phosphorylated IRS and the IRS-PI3K complex are signaling molecules that can be inactivated by degradation through the ubiquitin proteasome system. Receptor internalization and trafficking between the endosome and lysosome has been shown to be dependent on ubiquitylation for other receptor tyrosine kinases, but the requirement for UBIQ (ubiquitin) in the case of the insulin receptor remains speculative. In some adipocyte cell lines, the ubiquitin protein ligase CBLB (Cbl-b) has been implicated in mediating translocation of the GTR4 (GLUT4) glucose transporter to the plasma membrane via a RHOQ (Tc10)-dependent pathway.
